Biosynthesis of nucleotide sugars in Corynebacterium striatum
Subsystem of iCstr1115FB23 (BioModels MODEL2304270002), a genome-scale metabolic model of Corynebacterium striatum. It holds 11 reactions and 13 genes.

reaction | equation | compartment | EC | gene rule | PMID
Galactokinase | ATP + D-Galactose ⇌ ADP + Alpha-D-Galactose 1-phosphate + H+ | default | 2.7.1.6 | galK | -
UDPglucose--hexose-1-phosphate uridylyltransferase | Alpha-D-Galactose 1-phosphate + UDPglucose ⇌ D-Glucose 1-phosphate + UDPgalactose | default | 2.7.7.12 | galT | -
UTP-glucose-1-phosphate uridylyltransferase (irreversible) | D-Glucose 1-phosphate + H+ + UTP → Diphosphate + UDPglucose | default | 2.7.7.64, 2.7.7.9 | I6I72_RS02635 | -
UDPglucose 4-epimerase | UDPglucose ⇌ UDPgalactose | default | 5.1.3.2 | galE | -
Glucose-1-phosphate adenylyltransferase | ATP + D-Glucose 1-phosphate + H+ → ADPglucose + Diphosphate | default | 2.7.7.27 | glgC | -
Mannose 1 phosphate guanylyltransferase | GTP + H+ + D-Mannose 1-phosphate → GDP-D-mannose + Diphosphate | default | 2.7.7.13 | manB | -
Phosphoglucosamine mutase | D-Glucosamine 1-phosphate ⇌ D-Glucosamine 6-phosphate | default | 5.4.2.10 | glmM | -
Phosphomannomutase | D-Mannose 1-phosphate ⇌ D-Mannose 6-phosphate | default | 5.4.2.8 | I6I72_RS11150 or I6I72_RS03490 | -
Mannose-6-phosphate isomerase | D-Mannose 6-phosphate ⇌ D-Fructose 6-phosphate | default | 5.3.1.8 | manA | -
UDP-N-acetylglucosamine 1-carboxyvinyltransferase | Phosphoenolpyruvate + UDP-N-acetyl-D-glucosamine → Phosphate + UDP-N-acetyl-3-O-(1-carboxyvinyl)-D-glucosamine | default | 2.5.1.7 | murA | -
UDP-N-acetylenolpyruvoylglucosamine reductase | H+ + NADPH + UDP-N-acetyl-3-O-(1-carboxyvinyl)-D-glucosamine → NADP+ + UDP-N-acetylmuramate | default | 1.3.1.98 | I6I72_RS01730 or I6I72_RS05540 | -